PRKX
Organism: Homo sapiens
Identifier: P51817
Protein name: cAMP-dependent protein kinase catalytic subunit PRKX

Regulation collected from pathway and interaction resources:
- CAMP (Cathelicidin antimicrobial peptide) acts on PRKX [TCRcuration; PMID 15539636, 16460834, 23109003, 7935349]
- Signalling regulators without a cited paper, each activates PRKX: ADCY1, ADCY2, ADCY3, ADCY4, ADCY5, ADCY6, ADCY7, ADCY8, ADCY9 [Wang]
- Signalling regulators without a cited paper, each acts on PRKX: PRKX [iPTMnet]
- AR (Androgen receptor) regulates transcription of PRKX [HTRIdb; PMID 20610535]
- FOXP3 (Forkhead box protein P3) regulates transcription of PRKX [HTRIdb; PMID 20554955]
- Small molecules without a cited paper, each acts on PRKX: 5330286 [CancerDrugsDB]
- Binding partners, no direction known: HSP90AB1 [HINT, IntAct, Lit-BM-17; PMID 32707033, 22939624]

Intercellular roles and location: intracellular, receptor
NetPath pathways: Epidermal growth factor receptor (EGFR)
SignaLink pathways: Receptor tyrosine kinase; T-cell receptor